Reaction: beta-D-Glcp-(1->6)-beta-D-Glcp (MNXM1107960) [side 1] = beta-D-Glcp-(1->6)-beta-D-Glcp (MNXM1107960) [side 2]
Mass and charge balanced. Transport between compartments.
Compounds:
- beta-D-Glcp-(1->6)-beta-D-Glcp (MNXM1107960; chebi:71422), C12H22O11, charge 0, SMILES OC[C@H]1O[C@@H](OC[C@H]2O[C@@H](O)[C@H](O)[C@@H](O)[C@@H]2O)[C@H](O)[C@@H](O)[C@@H]1O

The same reaction in each source database:
- ModelSEED: Gentiobiose [outside] = Gentiobiose [inside]

Names: TRANS-RXNAVI-26433.ce.brachyexp.CPD-3605_CPD-3605

Source identifiers: ModelSEED rxn29410
MetaNetX MNXR178743
